Pathway figure: Schematic model of preconditioning-induced neuroprotection
Paper: Novel Cellular Mechanisms for Neuroprotection in Ischemic Preconditioning: A View from Inside Organelles. Maria Josè Sisalli, et al. Front Neurol. 2015;6:115. PMC4443717, Figure 2

Caption: Schematic model of preconditioning-induced neuroprotection. Preconditioning stimulus activates neuronal nitric oxide synthase (nNOS) to produce NO which in turn stimulates plasma membrane NCX1 activity in the reverse mode of operation and promotes endoplasmic reticulum (ER) refilling in the early phase of PC. NO activate PI3K/Akt pathway, which increases the expression and activity of plasma membrane and mitochondrial NCX3, thus promoting mitochondrial calcium efflux in the late phase of preconditioning. These mechanisms working in concert promote neuronal survival. PI3K: phosphatidylinositol-3-kinases; CREB: cAMP response element-binding protein; SERCA: sarco/ER Ca2+-ATPase; IP3R: inositol trisphosphate receptor; MCU: mitochondrial calcium uniporter; VDAC: voltage-dependent anionic channel; NCLX: Na+/Ca2+ exchanger Li-dependent; HCX: Ca2+/H+ exchanger; PTP: permeability transition pore; OMM: outer mitochondrial membrane; IMM: inner mitochondrial membrane.
